Organism: Homo sapiens

Regulation collected from pathway and interaction resources:
- FOXP3 (Forkhead box protein P3) regulates transcription of [this gene product] [HTRIdb; PMID 20554955]

Intercellular roles and location: intracellular

Target: EXOC3L1
Identifier: Q86VI1
Protein name: Exocyst complex component 3-like protein